N-glycan degradation locus of Barnesiella intestinihominis (PUL0757)

Experimentally studied polysaccharide utilization locus (dbCAN-PUL).
Substrate: N-glycan
Direction: degradation
Organism: Barnesiella intestinihominis
Genome: NZ_JH815204, 116612-129267
Loci: HMPREF9448_RS05240-HMPREF9448_RS05260 (HMPREF9448_01067-HMPREF9448_01071)
Evidence: RNA-seq, qRT-PCR
PMID: 39510934
CAZyme families: GH85

Genes in order:

HMPREF9448_RS05240, 1-3237 (+): transporter, TC 1.B.14.6.13
HMPREF9448_RS05245, 3270-5033 (+): transporter, TC 8.A.46.2.1
HMPREF9448_RS05250, 5053-6984 (+): hypothetical protein
HMPREF9448_RS05255, 7101-10847 (+): CAZyme, GH85
HMPREF9448_RS05260, 10986-12656 (+): T9SS type A sorting domain-containing protein